zileuton
Type: synthetic organic, approved drug

Targets:
5-LOX [ALOX5] (inhibitor, inhibition, selective; pIC50 6.5; human; PMID 24508141)
5-LOX [ALOX5] (inhibitor, inhibition, selective; pIC50 5.8; human; PMID 30199704)
5-LOX [ALOX5] (inhibitor, inhibition, selective; pIC50 6.4; human; PMID 1848634)